A lipid-related gene of Arabidopsis thaliana (LIPID MAPS Proteome Database).

Function: Plant non-specific lipid-transfer proteins transfer phospholipids as well as galactolipids across membranes. May play a role in wax or cutin deposition in the cell walls of expanding epidermal cells and certain secretory tissues (By similarity). {ECO:0000250}.
Similarity: Belongs to the plant LTP family. {ECO:0000305}.
GO function: lipid binding (IEA)
GO process: lipid transport (IEA)
GO component: plasma membrane (IDA)
Domains: Bifunctional inhibitor/plant lipid transfer protein/seed storage helical domain; Plant lipid transfer protein/Par allergen

Together, these records describe AT5G01870, pathogenesis-related lipid transfer protein (Arabidopsis thaliana).